KAT2A (K(lysine) acetyltransferase 2A)
Signalling relations curated in SPIKE. Organism: Homo sapiens.

Member of: TFTC (complex); STAGA (complex)
Upstream: H2AX activates (+) KAT2A by mrna stability [Lee 2010, PMID 20224553]
Upstream: E2F1 activates (+) KAT2A by physical interaction [Guo 2011, PMID 20972224]
Downstream: KAT2A activates (+) the regulation of SWI/SNF by H3 by acetylation, acting on H3C7 [Lee 2010, PMID 20224553]
Downstream: KAT2A regulates (effect not stated) H3 by acetylation, acting on H3C7 [Tjeertes 2009, PMID 19407812]
Downstream: KAT2A activates (+) the regulation of RELA by COMMD1 ubiquitin ligase by physical interaction, acting on SOCS1 [Mao 2009, PMID 19339690]
Interacts with: RAD50 (Y2H) [PMID 17145710]; ATXN7 (Y2H) [PMID 17145710]; ESRRA (Y2H) [PMID 17145710]; RELA (IP) [PMID 19339690]; BRCA1 (Y2H) [PMID 17145710]; TRRAP (Y2H) [PMID 17145710]; MSH2 (Y2H) [PMID 17145710]; COMMD1 ubiquitin ligase (IP) [PMID 19339690]; VHL (Y2H) [PMID 17145710]; NOTCH1 [PMID 10747963]; SIRT2 (Y2H) [PMID 17145710]